MNXR178063: PAPS reductase

Reaction: 3'-phosphoadenylyl sulfate (MNXM1104555) + Red-Thioredoxin (MNXM741336) = PAP (MNXM67597) + sulfite (MNXM726339) + Ox-Thioredoxin (MNXM729080)
Not balanced or not checked.
EC numbers: 1.8.4.8 (phosphoadenylyl-sulfate reductase (thioredoxin))

The same reaction in each source database:
- ModelSEED rxn27490 (PAPS reductase; 1.8.4.8-RXN.d; 3'-phosphoadenylylsulfate reductase; PAPS reductase, thioredoxin-dependent; PAPS sulfotransferase; PAdoPS reductase; Phosphoadenosine-phosphosulfate reductase; Phosphoadenylyl-sulfate reductase (thioredoxin); Thioredoxin:3'-phospho-adenylylsulfate reductase; Thioredoxin:adenosine 3'-phosphate 5'-phosphosulfate reductase): Sulfite + Ox-Thioredoxin + PAP = 3-phosphoadenylylsulfate + 3 H+ + Red-Thioredoxin
- ModelSEED rxn38838 (PAPS reductase; 1.8.4.8-RXN.c.riceexp.Ox-Thioredoxin_Red-Thioredoxin; 3'-phosphoadenylylsulfate reductase; PAPS reductase, thioredoxin-dependent; PAPS sulfotransferase; PAdoPS reductase; Phosphoadenosine-phosphosulfate reductase; Phosphoadenylyl-sulfate reductase (thioredoxin); Thioredoxin:3'-phospho-adenylylsulfate reductase; Thioredoxin:adenosine 3'-phosphate 5'-phosphosulfate reductase): Sulfite + Ox-Thioredoxin + PAP = 3-phosphoadenylylsulfate + 3 H+ + Red-Thioredoxin
